MNXR180313: TR_met326_c_x

Reaction: C07118 [side 1] = benzoylacetyl-CoA [side 2]
Not balanced or not checked. Transport between compartments.

The same reaction in each source database:
- ModelSEED rxn33424 (TR_met326_c_x): C07118 [outside] = Benzoyl acetyl-CoA [inside]
- ModelSEED rxn33427 (TR_met326_c_p): C07118 [outside] = Benzoyl acetyl-CoA [inside]
- ModelSEED rxn33429 (TR_met326_c_r): C07118 [outside] = Benzoyl acetyl-CoA [inside]
- ModelSEED rxn33430 (TR_met326_c_m): C07118 [outside] = Benzoyl acetyl-CoA [inside]
